One subsystem of Corynebacterium tuberculostearicum strain DSM 44922 (BioModels MODEL2407310001), a genome-scale metabolic model of Corynebacterium tuberculostearicum: 5 reactions and 5 genes.
The model assigns no subsystems; reactions are grouped by the KEGG pathway of their KEGG reaction, so a group may be only a fragment of its pathway.

1. FORAMD, EC 3.5.1.49
   Formamide + H2O => Formate + Ammonium  (cytosol)
   Genes: pdxY [WP_005326447_1]

2. Glutamine synthetase, EC 6.3.1.2
   ATP + L-Glutamate + Ammonium => ADP + L-Glutamine + H+ + Phosphate  (cytosol)
   Genes: WP_150850861.1 or WP_179386748.1

3. Glutamate dehydrogenase (NADP), EC 1.4.1.13, 1.4.1.3, 1.4.1.4
   L-Glutamate + H2O + NADP+ <=> 2-Oxoglutarate + H+ + NADPH + Ammonium  (cytosol)
   Genes: WP_040425289.1

4. HCO3 equilibration reaction, EC 4.2.1.1
   CO2 + H2O <=> H+ + Bicarbonate  (cytosol)
   Genes: WP_179386976.1 (can also be spontaneous)

5. Carbamate deaminase, EC 3.5.1.110, 4.2.1.104
   Carbamate + H+ => Ammonium + CO2  (cytosol)
   Genes: none (spontaneous)

Subsystem: Nitrogen metabolism